MNXR149120: R05107

Reaction: UDP (MNXM1102128) + alpha-D-Galp-(1->3)-[alpha-L-Fucp-(1->2)]-beta-D-Galp-(1->3)-beta-D-GlcpNAc-(1->3)-beta-D-Galp-(1->4)-beta-D-Glcp-(1->1')-Cer (MNXM4447) = UDP-alpha-D-galactose (MNXM1104754) + alpha-L-fucosyl-(1->2)- beta-D-galactosyl-(1->3)-N-acetyl-beta-D-glucosaminyl-(1->3)-beta-D-galactosyl-(1->4)-beta-D-glucosyl-(1<->1')-N-acylsphing-4-enine (MNXM730678)
Not balanced or not checked.

The same reaction in each source database:
- KEGG R05107: Gal-alpha1->3(Fuc-alpha1->2)Gal-beta1->3GlcNAc-beta1->3LacCer + UDP <=> Fuc-alpha1->2Gal-beta1->3GlcNAc-beta1->3Gal-beta1->4Glc-beta1-1'Cer + UDP-alpha-D-galactose
- ModelSEED rxn06856 (R05107): UDP + Gal-alpha1->3(Fuc-alpha1->2)Gal-beta1->3GlcNAc-beta1->3LacCer = UDP-galactose + Fuc-alpha1->2Gal-beta1->3GlcNAc-beta1->3Gal-beta1->4Glc-beta1-1'Cer
